phenol phosphorylase subunit beta
KEGG ortholog K25937
Symbol: ppsB
EC: 2.7.1.238

[Reactions catalysed]
  Phenol + ATP + H2O <=> Phenolic phosphate + AMP + Orthophosphate (R05625)

[Pathways]
  Aminobenzoate degradation (map00627)
  Microbial metabolism in diverse environments (map01120)

[References]
  Schmeling S et al. Phenylphosphate synthase: a new phosphotransferase catalyzing the first step in anaerobic phenol metabolism in Thauera aromatica.
  Narmandakh A et al. Phosphorylation of phenol by phenylphosphate synthase: role of histidine phosphate in catalysis.
